EC 3.6.4.6: vesicle-fusing ATPase (BRENDA) (part 3 of 3)
Reaction: ATP + H2O = ADP + phosphate

Barajas, D.; Martin, I.F.; Pogany, J.; Risco, C.; Nagy, P.D. Noncanonical role for the host Vps4 AAA+ ATPase ESCRT protein in the formation of Tomato bushy stunt virus replicase (2014), PLoS Pathog., 10, e1004087.
Organisms: Saccharomyces cerevisiae, Saccharomyces cerevisiae BY4741
Natural substrates and products: the tombusvirus p33 replication protein interacts with Vps4p and three ESCRT-III proteins [Saccharomyces cerevisiae, Saccharomyces cerevisiae BY4741]
Function: malfunction (deletion of Vps4p in yeast leads to the formation of crescent-like membrane structures instead of the characteristic spherule and vesicle-like structures) [Saccharomyces cerevisiae]; physiological function (Vps4p is required for the formation of spherule-like structures induced by tombusvirus replication proteins in yeast. Key role for the conserved Vps4p AAA ATPase, whose canonical function is to disassemble the ESCRT complexes, i.e. endosomal sorting complexes required for transport, and recycle them from the membranes back to the cytosol. Vps4p is recruited to become a permanent component of the viral replicase complexes, it is co-localized with the viral dsRNA and contacts the viral (+)RNA in the intracellular membrane) [Saccharomyces cerevisiae]
Localisation: membrane [Saccharomyces cerevisiae]
Variants: construction of a Vps4p deletion mutant [Saccharomyces cerevisiae]
Cloning: recombinant expression of GST- and His6-tagged Vps4p and Vps4101437 in Saccharomyces cerevisiae strain BY4741 [Saccharomyces cerevisiae]
Purification: recombinant GST- and His6-tagged Vps4p and Vps4101437 from Saccharomyces cerevisiae strain BY4741 [Saccharomyces cerevisiae]
Names used: Vps4p [Saccharomyces cerevisiae]; Vps4p AAA ATPase [Saccharomyces cerevisiae]

Xia, Y.; Liu, N.; Xie, X.; Bi, G.; Ba, H.; Li, L.; Zhang, J.; Deng, X.; Yao, Y.; Tang, Z.; Yin, B.; Wang, J.; Jiang, K.; Li, Z.; Choi, Y.; Gong, F.; Cheng, X.; OShea, J.J.; Chae, J.J.; Laurence, A.; Yang, X.P. The macrophage-specific V-ATPase subunit ATP6V0D2 restricts inflammasome activation and bacterial infection by facilitating autophagosome-lysosome fusion (2019), Autophagy, 15, 960-975 .
Organisms: Mus musculus
Natural substrates and products: ATP + H2O -> ADP + phosphate
Function: malfunction (subunit Atp6v0d2-deficient macrophages have augmented mitochondrial damage, enhanced inflammasome activation and reduced clearance of Salmonella typhimurium); physiological function (subunit ATP6V0D2 is a key component of macrophage-specific autophagosome-lysosome fusion machinery maintaining macrophage organelle homeostasis and, in turn, limiting both inflammation and bacterial infection. The enzyme subunit Atp6v0d2 inhibits inflammasome-dependent colitis. Subunit ATP6V0D1 but not ATP6V0D2 is required for lysosome acidification and maturation in macrophages. Subunit ATP6V0D2, but not ATP6V0D1, forms a complex with VAMP8 and STX17, and is required for the optimal stabilization of this complex in activated macrophages)
Expression: down-regulated (thr expression of subunit ATP6V0D2 is most inhibited by the addition of lipopolysaccharide)
Source tissue: bone marrow-derived macrophage (high expression); mast cell (modest expression); not expressed in lymphoid cells
Names used: ATP6V0D1 (subunit); ATP6V0D2 (subunit); V-ATPase

Caillat, C.; Maity, S.; Miguet, N.; Roos, W.H.; Weissenhorn, W. The role of VPS4 in ESCRT-III polymer remodeling (2019), Biochem. Soc. Trans., 47, 441-448 .
Organisms: Homo sapiens
Natural substrates and products: ATP + H2O -> ADP + phosphate
Function: physiological function (the enzyme remodels different endosomal sorting complex required for transport-III filaments or tubular structures. The enzyme catalyzes constriction of CHMP2A-3 tubular filaments leading to membrane constriction)
Subunits: hexamer
Names used: Vps4

Rijal, R.; Arhzaouy, K.; Strucksberg, K.; Cross, M.; Hofmann, A.; Schroeder, R.; Clemen, C.; Eichinger, L. Mutant p97 exhibits species-specific changes of its ATPase activity and compromises the UBXD9-mediated monomerisation of p97 hexamers (2016), Eur. J. Cell Biol., 95, 195-207 .
Organisms: Dictyostelium discoideum, Homo sapiens
Protein: nsfA (Q75JI3) [Dictyostelium discoideum]; VCP (P55072) [Homo sapiens]
Natural substrates and products: ATP + H2O -> ADP + phosphate [Homo sapiens, Dictyostelium discoideum]; UBX-domain containing cytoplasmic Dictyostelium protein UBXD9 is identified as p97 interaction partner [Dictyostelium discoideum]
Substrates and products: UBX-domain containing human protein UBXDTUG/ASPL/UBXD9 is identified as p97 interaction partner [Homo sapiens]
Metals and ions: Mg2+ (required) [Homo sapiens, Dictyostelium discoideum]
Function: evolution (human and Dictyostelium p97 share 81% identity and 89% similarity on the amino acid sequence level and have an almost identical order and composition of secondary structure elements) [Homo sapiens, Dictyostelium discoideum]; malfunction (heterozygous missense mutations of p97 cause at least five human neurodegenerative disorders, i.e. R93C, R155H, and R155C mutations. All human p97 mutations lead to an increase in ATPase activity. p97 point mutations lead to differences in enzymatic activities and molecular interactions, which in the long-term result in a late-onset and progressive multisystem disease) [Homo sapiens]; malfunction (p97 point mutations lead to differences in enzymatic activities and molecularinteractions, which in the long-term result in a late-onset and progressive multisystem disease) [Dictyostelium discoideum]; UBX-domain containing Dictyostelium protein UBXD9 is identified as p97 interaction partner. Dictyostelium UBXD9 protein disassembles wild-type, but to a lesser extent mutant, p97 hexamers very efficiently into monomers. Enzyme p97 structure homology modelling using the crystal structure of mouse p97 (PDB entry 3cf2) as template [Dictyostelium discoideum]; UBX-domain containing human protein UBXDTUG/ASPL/UBXD9 is identified as p97 interaction partner. Human UBXD9 protein disassembles wild-type, but to a lesser extent mutant, p97 hexamers very efficiently into monomers. Enzyme p97 structure homology modelling using the crystal structure of mouse p97 (PDB entry 3cf2) as template [Homo sapiens]
Localisation: cytoplasm [Dictyostelium discoideum]
Variants: E219K (naturally occurring mutation, constitutes variations in surface-exposed locations) [Dictyostelium discoideum]; E219K (naturally occurring mutation, the E219K mutation leads to an almost complete loss of activity) [Dictyostelium discoideum]; R154C (naturally occurring mutation, constitutes variations in surface-exposed locations, but does not alter the ATPase activity) [Dictyostelium discoideum]; R154C/E219K (naturally occurring mutation, constitutes variations in surface-exposed locations. The E219K mutation leads to an almost complete loss of activity, which is partially recuperated in the R154C/E219K double-mutant indicating p97 inter-domain communication) [Dictyostelium discoideum]; R155C (naturally occurring mutation, constitutes variations in surface-exposed locations and leads to increased ATPase activity, and a twofold decreased kd for human protein UBXD9) [Homo sapiens]; R155H (naturally occurring mutation, constitutes variations in surface-exposed locations and leads to increased ATPase activity, no change in the kd value for human protein UBXD9) [Homo sapiens]; R93C (naturally occurring mutation, constitutes variations in surface-exposed locations and leads to increased ATPase activity and a twofold increased kd for human protein UBXD9) [Homo sapiens]
Subunits: homohexamer [Homo sapiens]; homohexamer (domain organization and structural information of Dictyostelium p97, overview. The N-terminal region comprising the CDC48 N and CDC48 2 domains is followed by the D1 and D2 domains and the C-terminal extension) [Dictyostelium discoideum]
pH optimum: 7.5 (assay at) [Homo sapiens, Dictyostelium discoideum]
Temperature optimum: 25 °C (assay at) [Homo sapiens, Dictyostelium discoideum]
Cloning: recombinant expression of GST-tagged wild-type and mutant p97 in Escherichia coli strain Arctic express RIL, coexpression with GST-tagged human UBXD9 protein in Escherichia coli in strain BL21Gold (DE3) pLysS [Homo sapiens]; recombinant expression of GST-tagged wild-type and mutant p97 in Escherichia coli strain XL1 Blue, coexpression with GST-tagged Dictyostelium UBXD9 protein [Dictyostelium discoideum]
Purification: recombinant GST-tagged wild-type and mutant p97s from Escherichia coli by glutathione affinity and cleavage of the tag by PreScission protease [Homo sapiens, Dictyostelium discoideum]
Names used: ATPase [Homo sapiens, Dictyostelium discoideum]; nsfA (gen ename) [Dictyostelium discoideum]; p97 [Homo sapiens, Dictyostelium discoideum]; triple-A ATPase [Homo sapiens, Dictyostelium discoideum]; VCP [Homo sapiens, Dictyostelium discoideum]

Alonso Y Adell, M.; Migliano, S.M.; Teis, D. ESCRT-III and Vps4 a dynamic multipurpose tool for membrane budding and scission (2016), FEBS J., 283, 3288-3302 .
Organisms: Homo sapiens
Natural substrates and products: ATP + H2O -> ADP + phosphate
Function: metabolism (the enzyme functions in membrane remodelling and is the only ATP consuming factor of the endosomal sorting complex required for transport (ESCRT) machinery. ATP hydrolysis is required to disassemble ESCRT-III polymers, which releases individual ESCRT-III subunits back into the cytoplasm)
Localisation: membrane
Names used: Vps4 (vacuolar protein sorting 4)

Tan, J.; Davies, B.A.; Payne, J.A.; Benson, L.M.; Katzmann, D.J. Conformational changes in the endosomal sorting complex required for the Transport III subunit ist1 lead to distinct modes of ATPpase Vps4 regulation (2015), J. Biol. Chem., 290, 30053-30065 .
Organisms: Saccharomyces cerevisiae
Natural substrates and products: ATP + H2O -> ADP + phosphate
Activators (+): Ist1 (addition of the endosomal sorting complex required for the transport III (ESCRT-III) subunit binding partner of Ist1, Did2, converts ESCRT-III subunit Ist1 from an inhibitor to a stimulator of the enzyme (maximal stimulation at 0.008 or less mM). Mutants Ist1(L168A/Y172A) and Ist1(K135A) hyperstimulate enzyme ATPase activity)
Inhibitors (-): Ist1 (subunit of endosomal sorting complex required for the transport III, maximal inhibition at 0.008 or less mM)
Function: physiological function (the enzyme remodels and disassembles endosomal sorting complex required for transport III)
Cloning: expressed in Escherichia coli BL21(DE3) cells
Purification: Ni-NTA column chromatography and Superdex 75 gel filtration
Names used: Vps4

Schoeneberg, J.; Pavlin, M.R.; Yan, S.; Righini, M.; Lee, I.H.; Carlson, L.A.; Bahrami, A.H.; Goldman, D.H.; Ren, X.; Hummer, G.; Bustamante, C.; Hurley, J.H. ATP-dependent force generation and membrane scission by ESCRT-III and Vps4 (2018), Science, 362, 1423-1428 .
Organisms: Homo sapiens
Natural substrates and products: ATP + H2O -> ADP + phosphate
Function: physiological function (the enzyme is intimately associated with the ESCRT machinery and is essential for the membrane scission cycle. The enzyme is recruited to scission sites by Vps2. By recycling Vps2, the enzyme promotes Snf7 polymerization. Thus, the enzyme is critical for the recycling of ESCRT-III and the replenishment of the soluble cytoplasmic pool)
Localisation: membrane
Variants: E233Q (inactive)
Subunits: x * 50000, SDS-PAGE
Cloning: expressed in Escherichia coli
Purification: HiTrap Q Sepharose column chromatography and Superdex 75 gel filtration
Names used: Vps4

Yin, J.; Zhang, C.; Zhang, Q.; Long, F.; Hu, W.; Zhou, Y.; Mou, F.; Zhong, Y.; Wu, B.; Zhu, M.; Zou, L.; Zhu, X. A single amino acid substitution in the AAA-type ATPase LRD6-6 activates immune responses but decreases grain quality in rice (2024), Front. Plant Sci., 15, 1451897.
Organisms: Oryza sativa Japonica Group, Oryza sativa Japonica Group A814
Natural substrates and products: ATP + H2O => ADP + phosphate [Oryza sativa Japonica Group, Oryza sativa Japonica Group A814]
Substrates and products: activity measurement by malachite green-based colorimetric method [Oryza sativa Japonica Group, Oryza sativa Japonica Group A814]
Metals and ions: Mg2+ (required) [Oryza sativa Japonica Group]
Function: evolution (the enzyme belongs to the AAA-type (ATPase associated with a variety of cell activities) ATPase superfamily) [Oryza sativa Japonica Group]; malfunction (rice spl mutant named spl-A (spotted leaf mutant from A814) shows autoimmunity, broad-spectrum disease resistance and growth deterioration including decreased rice quality. A single nucleotide mutation of C1144T leads to change of the 382nd proline to serine in the gene encoding the ATPases associated with diverse cellular activities (AAA)-type ATPase LRD6-6, the mutation is responsible for the phenotype of the spl-A mutant. The immune response of spl-A is activated, and the growth and grain quality are deteriorated) [Oryza sativa Japonica Group]; the conserved 382nd amino acid residue proline is essential for the full function of the AAA-type ATPase LRD6-6 [Oryza sativa Japonica Group]
Source tissue: leaf [Oryza sativa Japonica Group]; seedling [Oryza sativa Japonica Group]
Variants: the spotted leaf mutant which we named spl-A (spotted leaf mutant from A814) is isolated from ethyl methanesulfonate (EMS) treated japonica rice A814 for its visible lesion mimic phenotype on the leaves when growing in the field. The mutation of the Spl-A locus has been previously reported as lesion mimic resembling (lmr), lesion resembling disease 6-6 (lrd6-6) and spotted leaf 4 (spl4) in rice [Oryza sativa Japonica Group]; P382S (naturally occurring mutation, single nucleotide mutation of C1144T, cloning of the Spl-A gene by combining map-based cloning strategy and BSA sequencing. The mutation impairs LRD6-6 ATPase activity and disrupts its interaction with endosomal sorting complex required for transport (ESCRT)-III subunits OsSNF7.1/7.2/7.3, and thus, leading to compromise of multivesicular bodies (MVBs)-mediated vesicle trafficking and accumulation of ubiquitinated proteins in both leaves and seeds of the rice spl mutant named spl-A. Therefore, the immune response of mutant spl-A is activated, and the growth and grain quality are deteriorated) [Oryza sativa Japonica Group]
Cloning: generation of recombinant truncated His-tagged LRD6-6(125-487)P382S (covering the ATPase domain) protein [Oryza sativa Japonica Group]
Names used: AAA-type ATPase [Oryza sativa Japonica Group]; LRD6-6 [Oryza sativa Japonica Group]